Drug: Sovleplenib (USAN/INN)
KEGG drug D12953

[Properties]
  Formula: C24H30N6O3S
  Exact mass: 482.2100
  Mol weight: 482.60

[Efficacy]
  Anti-inflammatory, Antineoplastic, Tyrosin kinase inhibitor

[Targets]
  SYK

[Pathways of the targets]
  NF-kappa B signaling pathway (hsa04064)
  PI3K-Akt signaling pathway (hsa04151)
  Natural killer cell mediated cytotoxicity (hsa04650)
  B cell receptor signaling pathway (hsa04662)
  Fc epsilon RI signaling pathway (hsa04664)

[Class]
  Antineoplastic
  DG01918  Tyrosine kinase inhibitor

[Classification]
  Drug groups > Antineoplastic > DG01918  Tyrosine kinase inhibitor > DG03321  Sovleplenib
  Target-based classification of drugs > Protein kinases > Non-receptor tyrosine kinases > SYK family > SYK

[Comment]
  Antineoplastic and treatment of inflammatory diseases or autoimmune diseases
  Chemical structure group: DG03321

[Cross-references]
  CAS: 1415792-84-5
  PubChem: 500141103
